L-lysine biosynthesis I (MetaCyc pathway; reactions matched in BKMS-react)

1. N-succinyl-LL-2,6-diaminoheptanedioate + H2O = succinate + LL-2,6-diaminoheptanedioate
   enzyme: succinyl-diaminopimelate desuccinylase (EC 3.5.1.18) [Escherichia coli K-12 dapE]
   note: natural substrates
   ids: KEGG R02734; MetaCyc SUCCDIAMINOPIMDESUCC-RXN; SABIO-RK 2621; BRENDA BR26098,BS414993
2. meso-2,6-Diaminoheptanedioate = L-lysine + CO2
   enzyme: diaminopimelate decarboxylase (EC 4.1.1.20) [Escherichia coli K-12 lysA; Arabidopsis thaliana LYSA1, LYSA2; Bacillus subtilis subsp. subtilis str. 168 lysA]
   note: natural substrates
   ids: KEGG R00451; MetaCyc DIAMINOPIMDECARB-RXN; SABIO-RK 890; BRENDA BR281,BS390203,BS416933
3. pyruvate + L-aspartate-4-semialdehyde = (2S,4S)-4-hydroxy-2,3,4,5-tetrahydrodipicolinate + H2O
   enzyme: 4-hydroxy-tetrahydrodipicolinate synthase (EC 4.3.3.7) [Escherichia coli K-12 dapA; Arabidopsis thaliana DHDPS1, DHDPS2; Bacillus subtilis subsp. subtilis str. 168 dapA]
   note: natural substrates
   ids: MetaCyc DIHYDRODIPICSYN-RXN; SABIO-RK 16203; BRENDA BR3399
4. L-aspartate 4-semialdehyde + phosphate + NADP+ = L-4-aspartyl phosphate + NADPH + H+
   enzyme: aspartate-semialdehyde dehydrogenase (EC 1.2.1.11) [Saccharomyces cerevisiae S288C HOM2; Escherichia coli K-12 asd; Bacillus subtilis subsp. subtilis str. 168 asd]
   note: natural substrates
   ids: KEGG R02291; MetaCyc ASPARTATE-SEMIALDEHYDE-DEHYDROGENASE-RXN; SABIO-RK 2255; BRENDA BR36772
5. (S)-2,3,4,5-tetrahydropyridine-2,6-dicarboxylate + NADP+ + H2O = (2S,4S)-4-hydroxy-2,3,4,5-tetrahydrodipicolinate + NADPH + H+
   enzyme: 4-hydroxy-tetrahydrodipicolinate reductase (EC 1.17.1.8) [Escherichia coli K-12 dapB; Arabidopsis thaliana DAPB1, DAPB2; Bacillus subtilis subsp. subtilis str. 168 dapB]
   note: NAD+ (see R04198); Studies of the enzyme from the bacterium |FRAME: TAX-562| have shown that the enzyme accepts |FRAME: CPD-14443| and not |FRAME: 2-3-DIHYDRODIPICOLINATE| as originally thought |CITS: [20503968]|.; natural substrates
   ids: KEGG R04199; MetaCyc RXN-14014; BRENDA BR36807
6. (S)-2,3,4,5-tetrahydropyridine-2,6-dicarboxylate + NAD+ + H2O = (2S,4S)-4-hydroxy-2,3,4,5-tetrahydrodipicolinate + NADH + H+
   enzyme: 4-hydroxy-tetrahydrodipicolinate reductase (EC 1.17.1.8) [Escherichia coli K-12 dapB; Arabidopsis thaliana DAPB1, DAPB2; Bacillus subtilis subsp. subtilis str. 168 dapB]
   note: NADP+ (see R04199); Studies of the enzyme from the bacterium |FRAME: TAX-562| have shown that the enzyme accepts |FRAME: CPD-14443| and not |FRAME: 2-3-DIHYDRODIPICOLINATE| as originally thought |CITS: [20503968]|.; natural substrates
   ids: KEGG R04198; MetaCyc RXN-14014_WOP; BRENDA BR36807_WOP
7. succinyl-CoA + (S)-2,3,4,5-tetrahydropyridine-2,6-dicarboxylate + H2O = CoA + N-succinyl-L-2-amino-6-oxoheptanedioate
   enzyme: 2,3,4,5-tetrahydropyridine-2,6-dicarboxylate N-succinyltransferase (EC 2.3.1.117) [Escherichia coli K-12 dapD]
   note: natural substrates
   ids: KEGG R04365; MetaCyc TETHYDPICSUCC-RXN; BRENDA BR43980,BS456718
8. N-succinyl-L-2,6-diaminoheptanedioate + 2-oxoglutarate = N-succinyl-L-2-amino-6-oxoheptanedioate + L-glutamate
   enzyme: succinyldiaminopimelate transaminase (EC 2.6.1.17) [Escherichia coli K-12 argD]
   note: natural substrates
   ids: KEGG R04475; MetaCyc SUCCINYLDIAMINOPIMTRANS-RXN; BRENDA BR47417
9. ATP + L-aspartate = ADP + 4-phospho-L-aspartate
   enzyme: aspartate kinase (EC 2.7.2.4) [Saccharomyces cerevisiae S288C HOM3; Escherichia coli K-12 thrA, metL, lysC; Arabidopsis thaliana AK1, AK2, AK3, AKHSDH1, AKHSDH2; Bacillus subtilis subsp. subtilis str. 168 dapG, lysC, yclM]
   note: natural substrates
   ids: KEGG R00480; MetaCyc ASPARTATEKIN-RXN; SABIO-RK 912; BRENDA BR47827
10. LL-2,6-diaminoheptanedioate = meso-diaminoheptanedioate
   enzyme: amino-acid racemase (EC 5.1.1.10) [Escherichia coli K-12 ygeA; Bacillus subtilis subsp. subtilis str. 168 racX]; diaminopimelate epimerase (EC 5.1.1.7) [Escherichia coli K-12 dapF; Arabidopsis thaliana DAPF; Bacillus subtilis subsp. subtilis str. 168 dapF]
   note: natural substrates
   ids: KEGG R02735; MetaCyc DIAMINOPIMEPIM-RXN; SABIO-RK 2622; BRENDA BR175
Gene names in square brackets are Swiss-Prot proteins with that EC number.